Pathway figure: Transcription factor OpWRKY2 positively regulates the biosynthesis of the anticancer drug camptothecin in Ophiorrhiza pumila
Paper: The transcription factor OpWRKY2 positively regulates the biosynthesis of the anticancer drug camptothecin in Ophiorrhiza pumila. Xiaolong Hao, et al. Hortic Res. 2021;8:7. PMC7775441, F8

Caption: a OpWRKY2 positively regulates camptothecin biosynthesis by binding a W-box in the OpTDC promoter and activating the expression of OpTDC. OpWRKY1 negatively regulates camptothecin biosynthesis by binding two W-boxes in the OpCPR promoter, while OpWRKY3 positively regulates camptothecin biosynthesis by binding one W-box in the OpCPR promoter. b Camptothecin biosynthetic pathway in O. pumila. Tryptophan decarboxylase (OpTDC) catalyzes the conversion of tryptophan to tryptamine. Dashed lines represent interactions that may be indirect.
